tenoxicam
Mus musculus, Comparative Toxicogenomics Database, MeSH C032801

Interactions in context:
- tenoxicam inhibits the reaction [SLC22A8 protein results in increased uptake of p-Aminohippuric Acid] (PMID 15100168)
